Duodenum
Organism: Homo sapiens
Source: UniProt tissue, tissue

Members (41):
1. ADCY10, ANO10, AQP10, ASIC5, ATP6AP1, CCDC69, CCKBR, CIMIP1, DUOX2, EDNRA, ENPP7, ERO1A, ERO1B, FABP6, GPBAR1, ITGA6, ITGB4, LMX1B, LONP1, MAOA, MOGAT3, OSBPL3, OSBPL7, OTOGL, PARVG, PDX1, PMCH, PMS2P1, PMS2P2, REG4, SLC15A4, SLC18A1, SLC18A2, SLC39A4, SLC4A5, SLC6A19, SLC9A8, SYMPK, TAS2R3, TMEM150B, TRPV6